A lipid-related gene of Mus musculus (LIPID MAPS Proteome Database).

EC Number: 2.7.8.-
Catalytic Activity: 2 Phosphatidylglycerol = diphosphatidylglycerol + glycerol.
Function: Catalyzes the reversible phosphatidyl group transfer from one phosphatidylglycerol molecule to another to form cardiolipin (CL) (diphosphatidylglycerol) and glycerol.
Similarity: Belongs to the CDP-alcohol phosphatidyltransferase class-I family. {ECO:0000305}.
Subcellular Location: Mitochondrion inner membrane {ECO:0000250}; Multi-pass membrane protein {ECO:0000250}.
KEGG pathways: Glycerophospholipid metabolism; Metabolic pathways
Reactome pathways: Acyl chain remodelling of PG; Glycerophospholipid biosynthesis
GO function: phosphotransferase activity, for other substituted phosphate groups (IEA)
GO process: phospholipid biosynthetic process (IEA)
GO component: integral component of membrane (IEA); mitochondrial inner membrane (IEA); mitochondrion (IDA)
Domains: CDP-alcohol phosphatidyltransferase

Name of this entry: Crls1, cardiolipin synthase 1 (Mus musculus).